Pathway figure: A2B Adenosine Receptors and Sphingosine 1-Phosphate Signaling Cross-Talk in Oligodendrogliogenesis
Paper: A2B Adenosine Receptors and Sphingosine 1-Phosphate Signaling Cross-Talk in Oligodendrogliogenesis. Elisabetta Coppi, et al. Front Neurosci. 2021;15:677988. PMC8202686, F3
Automatic matches of the figure's words to Homo sapiens gene names (unchecked): RAC1, PDK1, RHO
Automatic matches of the figure's words to Mus musculus gene names (unchecked): ras, Rac1, Pdk1, Rho

Caption: Sphingosine 1-phosphate receptor (S1PR) expression and main signal transduction pathways activated in oligodendrocyte progenitor cells (OPCs) and oligodendrocytes (OLs). Schematic representation of sphingosine 1-phosphate (S1P) G-protein coupled receptors (S1P1–5) and main signaling pathways involved after receptor activation. All S1P1–5 are coupled to Gi protein that activates Ras/PI3K pathways (in orange) promoting oligodendrocyte differentiation, process extension or cell survival. S1P2/5 are also coupled to G12/13 protein that activates Rho pathway (in blue) and reduces OPC migration or induces process retraction. S1P2/3 are coupled also with Gq protein that activates PLC leading to intracellular calcium increase and PKC activation. Abbreviation: mitogen-activated protein kinase (MEK); extracellular signal-regulated kinases (ERK); phosphatidylinositol 3-kinase (PI3K); phosphatidylinositol (3,4,5)-trisphosphate (PIP3); 3-phosphoinositide dependent protein kinase-1 (PDK1); protein kinase B (Akt); phospholipase C (PLC); protein kinase C (PKC); Rho-associated protein kinase 1 (ROCK); collapsin response mediator protein (CRMP); inositol triphosphate (IP3); diacylglycerol (DG).
